Reaction: 2-Pentanol + N,N-Dimethyl-4-nitrosoaniline <-> 2-Pentanone + 4-(Hydroxylamino)-N,N-dimethylaniline (SABIO-RK)

Rhodococcus erythropolis: NDMA-dependent alcohol dehydrogenase (EC 1.1.99.36), P81747. Source: Nicotinoprotein (NADH-containing) alcohol dehydrogenase from Rhodococcus erythropolis DSM 1069: an efficient catalyst for coenzyme-independent oxidation of a broad spectrum of alcohols and the interconversion of alcohols and aldehydes (PMID 10784035).
  - N,N-Dimethyl-4-nitrosoaniline + 2-Pentanol => 2-Pentanone + 4-(Hydroxylamino)-N,N-dimethylaniline; rate law Allosteric feedback inhibition; pH 7, 20 °C; Vmax 3.333e-05 mol s^-1 g^-1, concentration(N,N-Dimethyl-4-nitrosoaniline) 2.8e-05 M, concentration(2-Pentanol) 1e-06 to 0.2 M, Km(2-Pentanol) 0.0013 M, Vmax/Km(2-Pentanol) 25 s^-1 g^-1, Ki(2-Pentanol) 0.0047 M